# hypothetical protein (PA3056)

Organism: Pseudomonas aeruginosa PAO1
Location: Cytoplasmic
Specific function: DNA binding, sequence-specific DNA binding